Relations of Homo sapiens FAU in Comparative Toxicogenomics Database, through Pathway Commons
This database curates links between chemicals and genes. Its gene-to-gene pairs are inferred by rule, often only because both genes are linked to the same chemical, so the cited papers may not show a direct effect.

FAU has its expression controlled by FGF2 [PMID 37664457].
FAU has its state changed by AQP7 [PMID 11972053, 32406909]; AQP9 [PMID 11972053, 19341753, 32406909]; AS3MT [PMID 28537708, 32406909]; CTSL [PMID 23968587, 32406909]; GSTO1 [PMID 16930657, 32406909]; OGA; PNP [PMID 12928150, 19248796, 32406909]; SLCO1B1 [PMID 16479312, 32406909].
FAU is affected by (-)-epigallocatechin 3-gallate [PMID 31195006]; 17beta-estradiol [PMID 11179685]; 2,3,7,8-tetrachlorodibenzodioxine [PMID 11179685]; 3',5'-cyclic UMP; 3,3'-diindolylmethane [PMID 11179685]; Bisphenol B [PMID 34186270]; CGP 52608 [PMID 28238834]; FR900359 [PMID 37730182]; Lactic Acid [PMID 30851411]; N(alpha)-methyl-L-tryptophan [PMID 31054353]; Zinc deficiency [PMID 22171008]; aristolochic acid A [PMID 33212167]; arsenite(3-) [PMID 32406909]; bisphenol A [PMID 25181051, 30903817, 37567409]; bisphenol F [PMID 34186270]; cadmium atom [PMID 35301059]; caffeine [PMID 31195006]; chloropicrin [PMID 26352163]; cyclosporin A [PMID 20106945]; enzyme inhibitor [PMID 23301498]; ivermectin [PMID 32959892]; methylisothiazolinone [PMID 31629900]; ozone [PMID 35430440]; pesticide [PMID 28396702]; ribonucleotide.
FAU is affected by sodium arsenite [PMID 30528433]; sunitinib [PMID 31533062]; tris(2-butoxyethyl) phosphate [PMID 29024780]; valproic acid [PMID 29154799].
FAU is in a complex with G3BP1; RORA.